Organism: Homo sapiens
Category: Drug Action

## Compounds and other labels in the diagram
Naratriptan

Pathway: Naratriptan Drug Metabolism Action Pathway (PW145051)